Pathway: siroheme biosynthesis
Organism: Pseudomonas putida (strain ATCC 700007 / DSM 6899 / JCM 31910 / BCRC 17059 / LMG 24140 / F1)

Class: Porphyrin-containing compound metabolism

Sub-pathway: precorrin-2 from uroporphyrinogen III
Step 1 of 1: Siroheme synthase, gene cysG (Pput_1834), UniProt A5W1H7, EC 2.1.1.107, 1.3.1.76, 4.99.1.4
  uroporphyrinogen III + 2 S-adenosyl-L-methionine = precorrin-2 + 2 S-adenosyl-L-homocysteine + H(+) [RHEA:32459]
  precorrin-2 + NAD(+) = sirohydrochlorin + NADH + 2 H(+) [RHEA:15613]
  siroheme + 2 H(+) = sirohydrochlorin + Fe(2+) [RHEA:24360]
  Evidence for the pathway: by sequence model

Sub-pathway: sirohydrochlorin from precorrin-2
Step 1 of 1: Siroheme synthase, gene cysG (Pput_1834), UniProt A5W1H7, EC 2.1.1.107, 1.3.1.76, 4.99.1.4
  uroporphyrinogen III + 2 S-adenosyl-L-methionine = precorrin-2 + 2 S-adenosyl-L-homocysteine + H(+) [RHEA:32459]
  precorrin-2 + NAD(+) = sirohydrochlorin + NADH + 2 H(+) [RHEA:15613]
  siroheme + 2 H(+) = sirohydrochlorin + Fe(2+) [RHEA:24360]
  Evidence for the pathway: by sequence model

Sub-pathway: siroheme from sirohydrochlorin
Step 1 of 1: Siroheme synthase, gene cysG (Pput_1834), UniProt A5W1H7, EC 2.1.1.107, 1.3.1.76, 4.99.1.4
  uroporphyrinogen III + 2 S-adenosyl-L-methionine = precorrin-2 + 2 S-adenosyl-L-homocysteine + H(+) [RHEA:32459]
  precorrin-2 + NAD(+) = sirohydrochlorin + NADH + 2 H(+) [RHEA:15613]
  siroheme + 2 H(+) = sirohydrochlorin + Fe(2+) [RHEA:24360]
  Evidence for the pathway: by sequence model
